Organism: Pseudomonas aeruginosa PAO1
Location: Unknown
General function: protein secretion by the type VI secretion system, protein secretion by the type VI secretion system

Protein: Lip2 (lip2, PA1666)